OR10S1: pathway-derived functional interactions
Reactome functional interaction network. Organism: Homo sapiens.

- OR10S1 is functionally linked, without direction, to [same complex, shared input] GNAL, GNB1, GNG13.